Quercetin 3-O-(6-O-malonyl-beta-D-glucoside)
KEGG compound C12638
Also called: Quercetin 3-O-malonylglucoside; Quercetin-3-O-(6''-malonylglucoside)

[Properties]
Formula: C24H22O15
Exact mass: 550.0959
Mol weight: 550.42

[Reactions]
Isoquercitrin + Malonyl-CoA <=> Quercetin 3-O-(6-O-malonyl-beta-D-glucoside) + CoA (R06797, EC 2.3.1.116)

[Pathways]
Flavone and flavonol biosynthesis (map00944)

[Classification]
Lipids > PK  Polyketides > PK12 Flavonoids > PK1211 Flavones and Flavonols
Phytochemical compounds > Flavonoids > Flavonoids > Flavonols
Glycosides > O-glycosides > Flavonoid glycosides > Flavones and flavonols
Dietary phytochemicals [br08012.html] > Flavonoids

[Cross-references]
CAS: 96862-01-0
PubChem: 583028
ChEBI: 32080
LIPIDMAPS: LMPK12112139
KNApSAcK: C00005956
J-GLOBAL: J343.430C
